Pathway figure: Naturally derived indole alkaloids targeting regulated cell death (RCD) for cancer therapy: from molecular mechanisms to potential therapeutic targets
Paper: Naturally derived indole alkaloids targeting regulated cell death (RCD) for cancer therapy: from molecular mechanisms to potential therapeutic targets. Rui Qin, et al. J Hematol Oncol. 2022;15:133. PMC9471064, F1
Candidate Homo sapiens genes, from OCR of the figure and alias matching: TRADD, TRAF2, FADD, ATR, BAX, CDK1, MTOR, RIPK1, RIPK3, MLKL, GPX4

Caption: Core molecular mechanism of apoptosis, autophagy, ferroptosis, mitotic catastrophe, necroptosis, and anoikis. a There are two well-known signal transduction cascades regulating cell apoptosis: the extrinsic and intrinsic pathways. The extrinsic pathway is activated by death receptors and death ligands, while the intrinsic pathway is initiated by cellular stress-mediated mitochondria dysfunction. b The formation of the autophagosome depends on the formation of a complex incorporating Beclin-1, which is regulated by mTOR. Moreover, various proteins and signaling molecules (AMPK, PI3K, p62, etc.) are involved in the regulation of autophagy. c Ferroptosis is a type of regulated cell death that is induced by the iron-dependent accumulation of lipid reactive oxygen species (ROS) and lipid peroxidation, the inhibition of cystine/glutamate antiporter, and the loss of activity of glutathione peroxidase 4 (GPX4). d The cyclin-dependent kinase 1 (CDK1)/cyclin B1 complex is an important component of mitotic catastrophe and can promote cell cycle transition from G2 phase to M phase. Deoxyribonucleic acid (DNA) damage, mitotic defects, and cytokinesis failure are the three key factors leading to mitotic catastrophes. e Necroptosis is a form of regulated necrotic cell death stimulated by tumor necrosis factor-α (TNF-α). After TNFα binds to the receptor, tumor necrosis factor receptor 1 (TNFR1) recruits TNFRSF1A associated via death domain (TRADD), Fas associated via death domain (FADD), receptor-interacting serine/threonine kinase protein (RIPK) 1, TNF receptor-associated factor 2 (TRAF2) and other proteins to form complex I, and then RIPK1 is deubiquitinated to promote the transformation of complex I to complex II. When caspase-8 is inhibited, mixed lineage kinase domain-like protein (MLKL), RIPK1, and RIPK3 are recruited to form necrosome through phosphorylation, which eventually triggers necroptosis. f Anoikis induces cell death through conventional apoptotic pathways. B cell lymphoma 2 (Bcl-2) related proteins are widely involved in anoikis regulation, and multiple protein kinases are involved in the signal transduction of anoikis. When cells detach from the extracellular matrix (ECM), pro-survival signals cannot be activated, but the death receptors and mitochondrial apoptotic pathways are activated to prevent adherent-independent cell growth and attachment, and finally activate anoikis to induce cell death
